Organism: Homo sapiens
Assembly: Heterodimer

Components:
ATF2 (Cyclic AMP-dependent transcription factor ATF-2, UniProt P15336), 1 copy
BATF3 (Basic leucine zipper transcriptional factor ATF-like 3, UniProt Q9NR55), 1 copy

Evidence: physical interaction evidence used in manual assertion (ECO:0000353); intact:EBI-10891783
References: PMID 20102225, PMID 31799611, PMID 28186491, PMID 23661758

Complex: bZIP transcription factor complex, ATF2-BATF3
Complex Portal accession: CPX-6414
Also called: BATF3-ATF2 transcription factor complex

Transcription factor complex which binds to a specific DNA consensus sequence to regulate transcription. The DNA recognition sequence depends on the composition of the bZIP dimer with the complex either binding to the preferred region of one of the partners or to a novel bZIP cognate site.

Properties: Dimerization is mediated by the basic leucine-zipper (bZIP) 60-80 amino acid domain, consisting of a highly conserved DNA binding basic region and a more diversified leucine zipper dimerization region. The latter domain adopts an alpha helical structure where leucine, or leucine-like, side chains line up on the same side of the helix and interact with the alpha helix of the leucine zipper of the other family member to enable dimer formation. DNA binding specificity appears to be linked to low-affinity binding sites which guide transcription factors to their cognate target sites.

Gene Ontology: regulation of transcription by RNA polymerase II (GO:0006357); nucleus (GO:0005634); RNA polymerase II transcription regulatory region sequence-specific DNA binding (GO:0000977); DNA-binding transcription factor activity, RNA polymerase II-specific (GO:0000981); RNA polymerase II transcription regulator complex (GO:0090575)